Relations of Homo sapiens ECE1 in Comparative Toxicogenomics Database, through Pathway Commons
Pathway Commons computed the links between genes from records about chemicals. Many just mean that two genes share a chemical or a treatment in the cited papers.

ECE1 has its expression controlled by NOG [PMID 27188386].
ECE1 is affected by (-)-epigallocatechin 3-gallate [PMID 22079256]; 1-methylphenanthrene [PMID 17690111]; 17beta-estradiol [PMID 19943105, 23019147, 31614463]; 4,4'-dihydroxystilbene [PMID 21554123]; 4,4'-sulfonyldiphenol [PMID 31601247]; Aflatoxin B2 alpha [PMID 30157460]; FR900359 [PMID 37730182]; L-mimosine [PMID 25469848]; Resveratrol [PMID 21554123]; S-(1,2-dichlorovinyl)-L-cysteine [PMID 35811015]; aflatoxin B1 [PMID 27153756, 30157460]; all-trans-retinoic acid [PMID 23830798]; asbestos [PMID 22398240]; benzo[a]pyrene [PMID 17690111, 27901495, 30157460]; benzo[b]fluoranthene [PMID 17690111]; bisphenol A [PMID 31601247]; cannabidiol [PMID 28025562]; cobalt dichloride [PMID 25469848]; corticosteroid hormone [PMID 11326888]; dibenz[a,h]anthracene [PMID 17690111]; dibenzo[a,l]pyrene [PMID 17690111]; dicrotophos [PMID 28302478]; dioxygen [PMID 21926265, 25469848]; dorsomorphin [PMID 27188386]; doxorubicin [PMID 29803840].
ECE1 is affected by entinostat [PMID 27188386]; fluoranthene [PMID 17690111]; fulvestrant [PMID 19943105, 31601247]; genistein [PMID 16399490]; hydroquinone O-beta-D-glucopyranoside [PMID 17103032]; ivermectin [PMID 32959892]; lipopolysaccharide [PMID 26694894, 35811015]; metoprolol [PMID 9607404]; nickel sulfate [PMID 16780908]; ouabain [PMID 18247327]; paracetamol [PMID 22230336, 29067470]; perfluorooctanoic acid [PMID 26879310]; phenylmercury acetate [PMID 26272509, 27188386]; potassium chromate [PMID 22079256]; potassium dichromate [PMID 23718831]; quartz [PMID 27917503]; ribonucleotide; silver molecular entity [PMID 29703973]; sunitinib [PMID 31533062]; tamoxifen [PMID 19943105]; torcetrapib [PMID 23228038]; trichostatin A [PMID 28542535]; urethane [PMID 28818685]; valproic acid [PMID 23179753, 24383497, 26272509, 27188386, 28001369, 29154799]; zoledronic acid [PMID 24714768].
ECE1 is in a complex with HIF1A.